Automatic matches of the figure's words to Homo sapiens gene names (unchecked): BTG3, VTRNA1-1, ETV3, CELA2A, GTF2H1, SQSTM1, KHDRBS1, NUP62, DCTN4

Caption: After binding of the virus to cell surface receptors (1), the virus is internalized and fuses from within early endosomes to release the nucleocapsid (2). The viral RNA is translated to produce P1234 (3), a polyprotein which upon processing facilitates genome replication (4). Thereafter, replication of a subgenomic RNA occurs which is translated into the structural proteins C, p62-E1. The C together with progeny genomic RNA form a nucleocapsid (5). The p62-E1 structural proteins are processed during transit via the secretory pathway and are finally expressed at the cell surface where virus assembly (5) and budding (6) occurs. Based on the obtained results (box) we hypothesize that tomatidine actively interferes with protein translation which reduces viral genome replication thereby limiting the chance to productively infect a cell. The effect of tomatidine on protein translation culminates in a reduced secretion of progeny virions. Fig was created by the authors in Biorender.com.
Paper: Tomatidine reduces Chikungunya virus progeny release by controlling viral protein expression. Berit Troost-Kind, et al. PLoS Negl Trop Dis. 2021 Nov;15(11):e0009916. PMC8664216, F8
Pathway figure: Effect of tomatidine on the CHIKV replication cycle
